Category: And
Organism: Homo sapiens
Source: UniProt tissue, tissue

Members (10):
1. ANAPC11, B3GAT2, GRM7, INSM2, KAAG1, KEL, LRRC25, RNF11, SLC51A, SLC51B